Reaction: H(+) (MNXM1) + (2S)-2-methylbutanenitrile (MNXM3467) + O2 (MNXM735438) + NADPH (MNXM738702) = NADP(+) (MNXM5) + (2R)-2-hydroxy-2-methylbutanenitrile (MNXM726885) + H2O (WATER)
Mass and charge balanced.

The same reaction in each source database:
- ModelSEED: NADPH + O2 + H+ + 2-methylbutyronitrile = H2O + NADP + (2R)-2-Hydroxy-2-methylbutanenitrile

Names: RXN-9642.c.metaexp.CPD-12699
EC numbers: 1.14.13.-
Source identifiers: ModelSEED rxn37423
MetaNetX MNXR182348
